Data on one enzyme class from the literature (BRENDA) (part 7 of 8)
Reaction: 1-phosphatidyl-1D-myo-inositol 4,5-bisphosphate + H2O = 1D-myo-inositol 1,4,5-trisphosphate + diacylglycerol

Lee, J.S.; Yoo, H.; Suh, Y.G.; Jung, J.K.; Kim, J. Structure-activity relationship of pentacylic triterpene esters from Uncaria rhynchophylla as inhibitors of phospholipase Cgamma1 (2008), Planta Med., 74, 1481-1487.
Organisms: Homo sapiens, Mus musculus
IC50: 0.0226 mM for 3beta-hydroxy-27-4-(E)-coumaroyloxyurs-12-en-28-oic acid (in P388 cells, pH 7.0, 37°C) [Mus musculus]; 0.0229 mM for 3beta-hydroxy-27-(E)-feruloyloxyurs-12-en-28-oic acid (in P388 cells, pH 7.0, 37°C) [Mus musculus]; 0.0229 mM for 3beta-hydroxy-27-(Z)-feruloyloxyurs-12-en-28-oic acid (in P388 cells, pH 7.0, 37°C) [Mus musculus]; 0.0245 mM for 3beta-hydroxy-27-4-(Z)-coumaroyloxyurs-12-en-28-oic acid (pH 7.0, 37°C) [Homo sapiens]; 0.0245 mM for 3beta-hydroxy-27-4-(Z)-coumaroyloxyurs-12-en-28-oic acid (in P388 cells, pH 7.0, 37°C) [Mus musculus]; 0.0246 mM for adriamycin (in HCT-15 cells, pH 7.0, 37°C) [Homo sapiens]; 0.0246 mM for adriamycin (in HT-1 197 cells, cytotoxic effects in log phase S, pH 7.0, 37°C) [Homo sapiens]; 0.0246 mM for adriamycin (sulforhodamine B, cytotoxic effects of 3beta-hydroxy-27-4-(E)-coumaroyloxyurs-12-en-28-oic acid on the HCT-15 cell line by the sulforhodamine B (SRB) and colony forming assays, pH 7.0, 37°C) [Homo sapiens]; 0.0277 mM for 3beta-hydroxy-27-4-(Z)-coumaroyloxyolea-12-en-28-oic acid (pH 7.0, 37°C) [Homo sapiens]; 0.029 mM for amentoflavone (pH 7.0, 37°C) [Homo sapiens]; 0.0355 mM for 3beta-hydroxy-27-(E)-feruloyloxyurs-12-en-28-oic acid (in CCD-18Co cells, pH 7.0, 37°C) [Homo sapiens]; 0.0357 mM for 3beta-hydroxy-27-(E)-feruloyloxyolea-12-en-28-oic acid (pH 7.0, 37°C) [Homo sapiens]; 0.0438 mM for 3beta-hydroxy-27-(Z)-feruloyloxyurs-12-en-28-oic acid (in CCD-18Co cells, pH 7.0, 37°C) [Homo sapiens]; 0.0441 mM for 3beta-hydroxy-27-(Z)-feruloyloxyurs-12-en-28-oic acid (pH 7.0, 37°C) [Homo sapiens]; 0.0446 mM for 3beta-hydroxy-27-(Z)-feruloyloxyolea-12-en-28-oic acid (pH 7.0, 37°C) [Homo sapiens]; 0.0503 mM for 3beta-hydroxy-27-(Z)-feruloyloxyolea-12-en-28-oic acid (in CCD-18Co cells, pH 7.0, 37°C) [Homo sapiens]; 0.0524 mM for 3beta-hydroxy-27-4-(E)-coumaroyloxyolea-12-en-28-oic acid (in CCD-18Co cells, pH 7.0, 37°C) [Homo sapiens]; 0.059 mM for 3beta-hydroxy-27-4-(Z)-coumaroyloxyolea-12-en-28-oic acid (in CCD-18Co cells, pH 7.0, 37°C) [Homo sapiens]; 0.0614 mM for 3beta-hydroxy-27-4-(E)-coumaroyloxyurs-12-en-28-oic acid (sulforhodamine B, cytotoxic effects of 3beta-hydroxy-27-4-(E)-coumaroyloxyurs-12-en-28-oic acid on the HCT-15 cell line by the sulforhodamine B (SRB) and colony forming assays, pH 7.0, 37°C) [Homo sapiens]; 0.065 mM for 3beta-hydroxy-27-4-(E)-coumaroyloxyurs-12-en-28-oic acid (in CCD-18Co cells, pH 7.0, 37°C) [Homo sapiens]; 0.0666 mM for 3beta-hydroxy-27-(E)-feruloyloxyolea-12-en-28-oic acid (in CCD-18Co cells, pH 7.0, 37°C) [Homo sapiens]; 0.0733 mM for 3beta-hydroxy-27-4-(Z)-coumaroyloxyurs-12-en-28-oic acid (in CCD-18Co cells, pH 7.0, 37°C) [Homo sapiens]; 0.0737 mM for 3beta-hydroxy-27-4-(E)-coumaroyloxyurs-12-en-28-oic acid (colony-forming, cytotoxic effects of 3beta-hydroxy-27-4-(E)-coumaroyloxyurs-12-en-28-oic acid on the HCT-15 cell line by the sulforhodamine B (SRB) and colony forming assays, pH 7.0, 37°C) [Homo sapiens]; 0.0836 mM for 3beta-hydroxy-27-4-(E)-2'-dihydrocoumaroyloxyurs-12-en-28-oic acid (pH 7.0, 37°C) [Homo sapiens]; 0.1213 mM for 3beta-hydroxy-27-4-(E)-coumaroyloxyurs-12-en-28-oic methyl ester (pH 7.0, 37°C) [Homo sapiens]
Source tissue: A-549 cell [Homo sapiens]; CCD-18Co cell [Homo sapiens]; HT-1197 cell [Homo sapiens]; MCF-7 cell [Homo sapiens]; P-388 cell [Mus musculus]

Bai, C.; Zhao, L.; Tsai, M.D.; Bruzik, K.S. Unique catalytic mechanism of phosphatidylinositol-specific phospholipase C from Streptomyces antibioticus (2010), J. Am. Chem. Soc., 132, 1210-1211.
Organisms: Streptomyces antibioticus
Reaction and mechanism: 1-phosphatidyl-1D-myo-inositol 4,5-bisphosphate + H2O = 1D-myo-inositol 1,4,5-trisphosphate + diacylglycerol (kinetic and catalytic reaction mechanism, overview)
Natural substrates and products: 1-phosphatidyl-1D-myo-inositol 4,5-bisphosphate + H2O -> 1D-myo-inositol 1,4,5-trisphosphate + diacylglycerol (saPLC1 employs a unique catalytic mechanism whereby the cleavage of phosphatidylinositol into inositol 1-phosphate occurs via a trans cyclization mechanism involving formation of inositol 1,6-cyclic phosphate as an intermediate)
Substrates and products: 1-phosphatidyl-1D-myo-inositol 4,5-bisphosphate + H2O -> 1D-myo-inositol 1,4,5-trisphosphate + diacylglycerol; synthesis of a short-chain (dihexanoyl) analogues of phosphatidylinositol, which exist as monomers at the concentrations used for the kinetic measurements, the cleavage proceeds with the release of the cyclic phosphorothioate

Vossen, J.H.; Abd-El-Haliem, A.; Fradin, E.F.; van den Berg, G.C.; Ekengren, S.K.; Meijer, H.J.; Seifi, A.; Bai, Y.; ten Have, A.; Munnik, T.; Thomma, B.P.; Joosten, M.H. Identification of tomato phosphatidylinositol-specific phospholipase-C (PI-PLC) family members and the role of PLC4 and PLC6 in HR and disease resistance (2010), Plant J., 62, 224-239.
Organisms: Solanum lycopersicum
Substrates and products: phosphatidylinositol 4,5-bisphosphate + H2O -> diacylglycerol + 1D-myo-inositol 1,4,5-triphosphate (PLC4 and PLC6 encode catalytically active enzymes that convert phosphatidylinositol into diacylglycerol)
Function: malfunction (silencing of PLC4 impairs the race-specific effector Avr4 from the pathogenic fungus Cladosporium fulvum/Cladosporium fulvum-resistant Cf-4 tomato-induced hypersensitive response and results in increased colonisation of Cladosporium fulvum-resistant Cf-4 plants by Cladosporium fulvum expressing Avr4. Silencing of PLC6 does not affect hypersensitive response, whereas it causes increased colonisation of Cf-4 plants by the fungus); physiological function (PLC isoforms are required for the hypersensitive response and disease resistance. PLC4 is specifically required for Cladosporium fulvum-resistant Cf-4 tomato function, while PLC6 may be a more general component of resistance protein signalling. PLC4 and PLC6 are involved in Cf-4-mediated resistance to Cladosporium fulvum. PLC6, but not PLC4, is also required for resistance to Verticillium dahliae, mediated by the transmembrane Ve1 resistance protein, and to Pseudomonas syringae, mediated by the intracellular Pto/Prf resistance protein couple of Pseudomonas syringae. Expression of the gene in Nicotiana benthamiana enhances the Avr4/Cf-4-induced hypersensitive response)
Expression: down-regulated (PLC5 transcripts show the lowest abundance in each organ. Expression of PLC5 is repressed in mock-treated plants. In incompatible interaction, increase is transient for PLC1 and PLC4, as their expression levels decrease again at day 10 to reach the same levels as in the mock-treated plants); in mock-treated plants, PLC2, PLC3, PLC4 and PLC6 expression levels are relatively stable. In incompatible interaction, the expression levels of PLC3 and PLC6 are not significantly affected; up-regulated (PLC3 is the most abundantly expressed PLC gene. Expression of PLC1 is induced in mock-treated plants. In incompatible interaction, levels of PLC1, PLC2, PLC4 and PLC5 transcripts significantly increase)
Source tissue: seedling
Cloning: full-length PLC6 cDNA amplified, in-frame cloning of PLC6 into the pGEX-KG plasmid resulting in a GST-PLC6 fusion. For the GST-PLC4, PLC4 amplified from a plasmid containing full-length PLC4, cloned into pGEMT and then isolated by digestion with XbaI and XhoI. Both expressed in Escherichia coli strain BL21. PLC4 expression construct ligated into the XhoI and EcoRI restriction sites downstream of the 35S promoter of a pMOG800-based binary vector Nicotiana benthamiana

Sanchez-Cach, L.A.; Ortiz-Garcia, M.M.; Minero-Garcia, Y.; Munoz-Sanchez, J.A.; Hernandez-Sotomayor, S.T.; Suarez-Solis, V.M.; De Los Santos-Briones, C. Isolation of cDNA encoding the catalytic site of phosphatidylinositol-specific phospholipase C from Coffea arabica L.: Recombinant expression and peptide purification (2008), Plant Signal. Behav., 3, 913-916.
Organisms: Capsicum chinense, Catharanthus roseus, Coffea arabica
Substrates and products: phosphatidylinositol 4,5-bisphosphate + H2O -> D-myo-inositol 1,4,5-trisphosphate + diacylglycerol [Coffea arabica]
Localisation: membrane [Catharanthus roseus, Capsicum chinense]
Source tissue: L2 cell line and aluminum-tolerant LAMt cell line [Coffea arabica]; root [Coffea arabica]
Subunits: x * 27000, SDS-PAGE or Western blot analysis [Coffea arabica]; x * 44000, Western blot analysis [Catharanthus roseus]; x * 44000, x * 32000, x * 30000, Western blot analysis [Capsicum chinense]
Molecular weight: 27000 Da (x * 27000, SDS-PAGE or Western blot analysis) [Coffea arabica]; 30000 Da (x * 44000, x * 32000, x * 30000, Western blot analysis) [Capsicum chinense]; 32000 Da (x * 44000, x * 32000, x * 30000, Western blot analysis) [Capsicum chinense]; 34700 Da (sequence analysis) [Coffea arabica]; 44000 Da (x * 44000, Western blot analysis) [Catharanthus roseus]; 44000 Da (x * 44000, x * 32000, x * 30000, Western blot analysis) [Capsicum chinense]
pI: 5.31 (sequence analysis) [Coffea arabica]
Cloning: into the pET11d vector, expressed as a histidine-tagged protein in Escherichia coli BL21 cells [Coffea arabica]
Purification: by Ni-NTA chromatography [Coffea arabica]

Baumann, M.K.; Swann, M.J.; Textor, M.; Reimhult, E. Pleckstrin homology-phospholipase C-delta1 interaction with phosphatidylinositol 4,5-bisphosphate containing supported lipid bilayers monitored in situ with dual polarization interferometry (2011), Anal. Chem., 83, 6267-6274.
Organisms: Rattus norvegicus
Substrates and products: 1-phosphatidyl-1D-myo-inositol 4,5-bisphosphate + H2O -> 1D-myo-inositol 1,4,5-trisphosphate + diacylglycerol (interaction analysis, modeling and binding kinetics of substrate and enzyme PH-PLCdelta1, overview. PH-PLCdelta1 binds specifically to 1-phosphatidyl-1D-myo-inositol 4,5-bisphosphate, breaking up clusters and expelling nonspecifically associated peptide from the surface)
Cloning: enzyme expression in Escherichia coli strain BL21 (DE3)

Raabe, A.C.; Wengelnik, K.; Billker, O.; Vial, H.J. Multiple roles for Plasmodium berghei phosphoinositide-specific phospholipase C in regulating gametocyte activation and differentiation (2011), Cell. Microbiol., 13, 955-966.
Organisms: Plasmodium berghei
Metals and ions: Ca2+ (unphysiologically high Ca2+ levels can overcome PI-PLC inhibition by U73122)
Activators (+): xanthurenic acid (triggers the hydrolysis of phosphoinositide by PI-PLC in gametocytes)
Inhibitors (-): U73122 (direct activation of PI-PLC though Ca2+ may bypass inhibition by U73122, PI-PLC activity is not sensitive to U73122 when activated by the Ca2+ ionophore A23187. Unphysiologically high Ca2+ levels can overcome PI-PLC inhibition by U73122); U73343
IC50: 0.003 mM for U73122 (pH and temperature not specified in the publication)
Specific activity: analysis of PI-PLC product levels upon gametocyte activation, overview
Function: physiological function (the enzyme is involved in calcium-dependent signalling cascades controlling the life cycle of malaria parasites. Synchronized development of Plasmodium berghei gametocytes relies on rapid calcium release from internal stores within 10 s of gametocytes being exposed to mosquito-derived xanthurenic acid, which triggers the enzyme. Requirement for PI-PLC beyond the early mobilization of calcium, with a complex interdependency of Ca2+ and PI-PLC activity, with PI-PLC being essential throughout gamete formation, possibly explaining the irreversibility of this process)
Source tissue: gametocyte

Leondaritis, G.; Sarri, T.; Dafnis, I.; Efstathiou, A.; Galanopoulou, D. Biochemical and genetic evidence for the presence of multiple phosphatidylinositol- and phosphatidylinositol 4,5-bisphosphate-specific phospholipases C in Tetrahymena (2011), Eukaryot. Cell, 10, 412-422.
Organisms: Tetrahymena thermophila
Metals and ions: Ca2+ (required, one of the isozymes is activated by low-micromolar Ca2+)
Activators (+): GTPgammaS (one of the isozymes is activated by GTPgammaS in vitro)
Inhibitors (-): U73122 (i.e. 1-(6-([17beta-3-methoxyestra-1,3,5(10)-trien-17-yl]amino)hexyl)-1H-pyrrole-2,5-dione, one of the isozymes is inhibited)
Function: malfunction (inhibition of PI-PLC in vivo resultes in rapid upregulation of PtdIns(4,5)P2 levels); physiological function (PI-PLC shows functional importance in regulating phosphoinositide turnover in Tetrahymena. Eukaryotic PI-PLC specifically hydrolyzes phosphatidylinositol 4,5-bisphosphate to produce the Ca2+-mobilizing agent inositol 1,4,5-trisphosphate, and regulates signaling in multicellular organisms. Bacterial PtdIns-specific PLCs hydrolyze PtdIns and glycosyl-PtdIns, and are considered important virulence factors. Tetrahymena species are unique in that they contain two sets of functional genes coding for both 1 bacterial and 3 eukaryotic PLCs, one of which is inactive. Expression patterns and PI-PLC activities in three Tetrahymena thermophila strains showed a correlation between expression levels and activity, suggesting that the three eukaryotic PI-PLC genes are functionally nonredundant. The two PLC activities differ in their phosphoinositide substrate utilization, subcellular localization, secretion to extracellular space, and sensitivity to Ca2+)
Localisation: membrane (one of the isozymes is a membrane-associated PI-PLC)
pH optimum: 6.5 (assay at)
Temperature optimum: 37 °C (assay at)

Henry, J.; Guillotte, A.; Luberto, C.; Del Poeta, M. Characterization of inositol phospho-sphingolipid-phospholipase C 1 (Isc1) in Cryptococcus neoformans reveals unique biochemical features (2011), FEBS Lett., 585, 635-640.
Organisms: Cryptococcus neoformans, Cryptococcus neoformans H99
Natural substrates and products: Isc1 only exerts IPC-PLC activity [Cryptococcus neoformans, Cryptococcus neoformans H99]
Function: physiological function (Isc1 regulates the level of complex sphingolipids and certain species of phytoceramide, especially when fungal cells are exposed to acidic stress. Either the enzyme Isc1 P-loop is not involved in the substrate recognition or that it is not sufficient to discriminate between phosphoinositide and sphingomyelin) [Cryptococcus neoformans]
Variants: D114A (catalytically inactive Isc1 mutant) [Cryptococcus neoformans]; K119A (catalytically inactive Isc1 mutant) [Cryptococcus neoformans]; Isc1, site-directed mutagenesis of the P-loop-like domain [Cryptococcus neoformans]
Cloning: expression of sc1 in Saccharomyces cerevisiae DELTAisc1 mutant [Cryptococcus neoformans]

Lo Vasco, V.R.; Fabrizi, C.; Panetta, B.; Fumagalli, L.; Cocco, L. Expression pattern and sub-cellular distribution of phosphoinositide specific phospholipase C enzymes after treatment with U-73122 in rat astrocytoma cells (2010), J. Cell. Biochem., 110, 1005-1012.
Organisms: Rattus norvegicus
Inhibitors (-): U73122
Function: malfunction (isoforms of PI-PLC family display different expression and/or sub cellular distribution under non-physiological conditions such as the rat astrocytes activation during neurodegeneration, the tumoural progression of some neoplasms and the inflammatory cascade activation after lipopolysaccharide administration. PI-PLC beta3 and PI-PLC gamma2 isoforms, whose expression and sub cellular localization significantly differ after U73122 inhibitor treatment); physiological function (PI-PLC enzymes interfere with the metabolism of inositol phospholipids, molecules involved in signal transduction, a complex process depending on various components)
Localisation: cytosol; isozyme distribution, overview; nucleus
Source tissue: astrocyte; astrocytoma cell (PI-PLC expression pattern, overview); brain; C6 glioma cell; glia

Fiume, R.; Teti, G.; Faenza, I.; Cocco, L. Phosphoinositide-specific phospholipase C beta1 signal transduction in the nucleus (2010), Methods Mol. Biol., 645, 143-164.
Organisms: Homo sapiens, Mus musculus, Rattus norvegicus
Substrates and products: 1-phosphatidyl-1D-myo-inositol 4,5-bisphosphate + H2O -> 1D-myo-inositol 1,4,5-trisphosphate + diacylglycerol [Homo sapiens, Mus musculus, Rattus norvegicus]
Metals and ions: Ca2+ (required) [Homo sapiens, Mus musculus, Rattus norvegicus]
Function: malfunction (possible involvement of the interstitial deletion of PLCbeta1 gene in the progression of myelodysplastic syndrome to acute myeloid leukemia in humans) [Homo sapiens]; method development for preparation of highly purified nuclei and the subsequent analysis of nuclear PLCbeta1 signaling, overview [Homo sapiens, Mus musculus, Rattus norvegicus]; physiological function (nuclear PLCbeta1 is a key player in the control of cell cycle progression and has a key role as a check point in the G1 phase of the cell cycle, in fact it appears to be involved in the cyclin-mediated regulation of the physiological machinery) [Homo sapiens, Mus musculus, Rattus norvegicus]
Localisation: nucleus (PLCbeta1) [Homo sapiens, Mus musculus, Rattus norvegicus]
Source tissue: 3T3-L1 cell [Mus musculus]; C2C12 cell [Mus musculus]; MCF-7 cell [Homo sapiens]; NIH-3T3 cell [Mus musculus]; SAOS-2 cell [Homo sapiens]; Swiss-3T3 cell [Mus musculus]
pH optimum: 6.7 (assay at) [Homo sapiens, Mus musculus, Rattus norvegicus]
Temperature optimum: 37 °C (assay at) [Homo sapiens, Mus musculus, Rattus norvegicus]
Purification: preparation of nuclei, method development [Homo sapiens, Mus musculus, Rattus norvegicus]

Khalil, H.B.; Wang, Z.; Wright, J.A.; Ralevski, A.; Donayo, A.O.; Gulick, P.J. Heterotrimeric Galpha subunit from wheat (Triticum aestivum), GA3, interacts with the calcium-binding protein, Clo3, and the phosphoinositide-specific phospholipase C, PI-PLC1 (2011), Plant Mol. Biol., 77, 145-158.
Organisms: Triticum aestivum
Natural substrates and products: 1-phosphatidyl-1D-myo-inositol 4,5-bisphosphate + H2O -> 1D-myo-inositol 1,4,5-trisphosphate + diacylglycerol
Activators (+): activated Galpha proteins
Function: protein-protein interactions between the wheat heterotrimeric Ga subunit, GA3, the calcium-binding protein, Clo3 and the phosphoinositide-specific phospholipase C, PI-PLC1, in vivo and in vitro, analysis, overview
Localisation: plasma membrane (inner leaflet)
Cloning: expression of His-tagged PI-PLC1 in Escherichia coli strain BL21. Pi-Plc1 and Pi-Plc2, expression of full-length enzymes in Nicotiana benthamiana via Agrobacterium tunefaciens strain AGL1 transfection method, co-expression with GA3 and Clo3
Purification: recombinant His-tagged PI-PLC1 from Escherichia coli strain BL21 by nickel affinity chromatography

Fukami, K.; Inanobe, S.; Kanemaru, K.; Nakamura, Y. Phospholipase C is a key enzyme regulating intracellular calcium and modulating the phosphoinositide balance (2010), Prog. Lipid Res., 49, 429-437.
Organisms: Homo sapiens, Mus musculus, Rattus norvegicus
Natural substrates and products: 1-phosphatidyl-1D-myo-inositol 4,5-bisphosphate + H2O -> 1D-myo-inositol 1,4,5-trisphosphate + diacylglycerol (product: products are two second messengers) [Mus musculus, Homo sapiens, Rattus norvegicus]; PLCepsilon exhibits activity as RasGEF toward Rap1, but not to Ras, Rap2A or Rho [Mus musculus, Homo sapiens, Rattus norvegicus]
Substrates and products: 1-phosphatidyl-1D-myo-inositol 4,5-bisphosphate + H2O -> 1D-myo-inositol 1,4,5-trisphosphate + diacylglycerol [Mus musculus, Homo sapiens, Rattus norvegicus]
Metals and ions: Ca2+ (all PLC isozymes require calcium for their activity, the PLCdelta-type is one of the most sensitive to calcium, suggesting that the activity of the PLCdelta-type may be regulated by calcium. PLCzeta is extremely sensitive to the calcium concentration) [Mus musculus, Homo sapiens, Rattus norvegicus]
Function: malfunction (PLC isozymes are involved in several diseases, detailed overview) [Mus musculus, Homo sapiens]; co-expression of PLCeta2 and Gbetagamma protein results in higher PLC activity [Mus musculus, Homo sapiens, Rattus norvegicus]; physiological function (PLC is involved in the regulation of proliferation, differentiation, and tumor formation, the switch between proliferation and differentiation is caused by PLCs. PLC regulates the spatio-temporal balance of phosphoinositides. Calcium mobilization is an essential cellular function of PLC. PLCzeta and PLCdelta4 are involved in the calcium increase in the first step of fertilization. PLCbeta- and PLCeta-type are involved in neuronal function. PLCdelta1 regulates skin homeostasis. The PLCepsilon is an effector of Ras protein, both upstream and downstream, and its activity is regulated by Ras in a GTP-dependent manner. PLC is a soluble protein that is localized mainly in the cytosol and is translocated to the plasma membrane, where it hydrolyzes PI(4,5)P2 in response to cell activation. Thus, targeting of PLC to the plasma membrane is a critical event for signal transduction. Association with heterotrimeric G-proteins of the Gq family induces the activity of beta-type PLCs. gamma-Type isozymes are regulated primarily by receptor and cytosolic tyrosine kinases, mechanisms, overview) [Mus musculus, Homo sapiens, Rattus norvegicus]
Localisation: cytosol (PLC is a soluble protein that is localized mainly in the cytosol and is translocated to the plasma membrane, where it hydrolyzes PI(4,5)P2 in response to cell activation) [Mus musculus, Homo sapiens, Rattus norvegicus]; plasma membrane (PLC is a soluble protein that is localized mainly in the cytosol and is translocated to the plasma membrane, where it hydrolyzes PI(4,5)P2 in response to cell activation. Membrane association of PLCdelta1 is mediated by its PH domain) [Mus musculus, Homo sapiens, Rattus norvegicus]
Source tissue: cardiac myocyte [Mus musculus, Homo sapiens, Rattus norvegicus]
Variants: generation of PLCbeta1, 2, 3, and 4 gene-deficient KO mice and analysis of the resulting phenotypes, overview [Mus musculus]

Moroz, O.V.; Blagova, E.; Lebedev, A.A.; Norgaard, A.; Segura, D.R.; Blicher, T.H.; Brask, J.; Wilson, K.S. The structure of a calcium-dependent phosphoinositide-specific phospholipase C from Pseudomonas sp. 62186, the first from a Gram-negative bacterium (2017), Acta crystallogr. Sect. D, 73, 32-44 .
Organisms: Pseudomonas sp. 62186
Natural substrates and products: 1-phosphatidyl-1D-myo-inositol 4,5-bisphosphate + H2O -> 1D-myo-inositol 1,4,5-trisphosphate + diacylglycerol
Substrates and products: soybean oil + H2O -> ?
Metals and ions: Ca2+ (dependent on)
Crystal structure: hanging drop vapor diffusion method, using 0.2 M potassium thiocyanate, 24-27% (w/v) PEG 3350, 0.1 M bis-triazinylpyridine pH 10.0
Cloning: expressed in Escherichia coli Top10 cells
Purification: Sephadex G-25 gel filtration and Source 15S column chromatography

Cerminati, S.; Paoletti, L.; Peiru, S.; Menzella, H.G.; Castelli, M.E. The betagamma-crystallin domain of Lysinibacillus sphaericus phosphatidylinositol phospholipase C plays a central role in protein stability (2018), Appl. Microbiol. Biotechnol., 102, 6997-7005 .
Organisms: Lysinibacillus sphaericus
Natural substrates and products: 1-phosphatidyl-1D-myo-inositol 4,5-bisphosphate + H2O -> 1D-myo-inositol 1,4,5-trisphosphate + diacylglycerol
Substrates and products: butyl-fluorescein myo-inositol phosphate + H2O -> ?
Metals and ions: Ca2+ (the presence of Ca2+ increases the thermal and chemical stability of the protein both in aqueous media and in oil)
Subunits: x * 451600, His-tagged enzyme, calculated from amino acid sequence
Thermal stability: 50-60 °C (without Ca2+, the full-length protein retains 85% of its initial activity after treatment at 50°C. The enzyme is almost completely inactivated after incubation at 60°C .The enzyme retains more than 99% of its initial activity at 50°C and over 40% at 60°C in the presence of Ca2+.)
Stability: the presence of Ca2+ increases the thermal and chemical stability of the protein both in aqueous media and in oil
Cloning: expressed in Escherichia coli BL21AI cells
Application: food industry (the enzyme is used in industrial soybean oil degumming)

Staudt, E.; Ramasamy, P.; Plattner, H.; Simon, M. Differential subcellular distribution of four phospholipase C isoforms and secretion of GPI-PLC activity (2016), Biochim. Biophys. Acta, 1858, 3157-3168 .
Organisms: Paramecium tetraurelia
Localisation: cell cortex (isoforms PLC1, PLC2, PLC3, and PLC6); cell surface (isoform PLC2); cilium (isoforms PLC3 and PLC6); macronucleus (isoform PLC3); micronucleus (isoform PLC2); mitochondrion (isoform PLC1); spongiome (isoforms PLC1 and PLC3); vacuole (isoform PLC1)
Source tissue: alveolar sac (isoform PLC2)
Subunits: x * 100000, isoform PLC1, SDS-PAGE; x * 100000, isoform PLC6, SDS-PAGE; x * 80000, isoform PLC2, SDS-PAGE; x * 90000, isoform PLC3, SDS-PAGE

Abd-El-Haliem, A.M.; Vossen, J.H.; van Zeijl, A.; Dezhsetan, S.; Testerink, C.; Seidl, M.F.; Beck, M.; Strutt, J.; Robatzek, S.; Joosten, M.H.A.J. Biochemical characterization of the tomato phosphatidylinositol-specific phospholipase C (PI-PLC) family and its role in plant immunity (2016), Biochim. Biophys. Acta, 1861, 1365-1378 .
Organisms: Solanum lycopersicum
Natural substrates and products: 1-phosphatidyl-1D-myo-inositol 4,5-bisphosphate + H2O -> 1D-myo-inositol 1,4,5-trisphosphate + diacylglycerol
Substrates and products: 1-phosphatidyl-1D-myo-inositol + H2O -> 1D-myo-inositol 1-phosphate + diacylglycerol; 1-phosphatidyl-1D-myo-inositol 4,5-bisphosphate + H2O -> 1D-myo-inositol 1,4,5-trisphosphate + diacylglycerol (preferred substrate); 1-phosphatidyl-1D-myo-inositol 4-phosphate + H2O -> 1D-myo-inositol 1,4-bisphosphate + diacylglycerol
Metals and ions: Ca2+ (required)
Inhibitors (-): not inhibited by U-73343; U-73122
Function: physiological function (the enzyme is required for both specific effector- and more general pattern-triggered immunity)
Subunits: x * 91000, isoform PLC2, calculated from amino acid sequence; x * 92000, isoform PLC6, calculated from amino acid sequence; x * 93600, isoform PLC4, calculated from amino acid sequence; x * 94300, isoform PLC3, calculated from amino acid sequence; x * 95000, isoform PLC5, calculated from amino acid sequence; x * 95500, isoform PLC1, calculated from amino acid sequence
Cloning: expressed in Escherichia coli and Nicotiana benthamiana

Ahyayauch, H.; Sot, J.; Collado, M.I.; Huarte, N.; Requejo-Isidro, J.; Alonso, A.; Goni, F.M. End-product diacylglycerol enhances the activity of PI-PLC through changes in membrane domain structure (2015), Biophys. J., 108, 1672-1682 .
Organisms: Bacillus cereus
Substrates and products: 1-phosphatidyl-1D-myo-inositol + H2O -> 1D-myo-inositol 1-phosphate + diacylglycerol
Activators (+): diacylglycerol (at 22°C, diacylglycerol at 33 mol% increases enzyme activity in mixtures of phosphatidylinositol with dimyristoyl phosphatidylcholine, distearoyl phosphatidylcholine, sphingomyelin, or galactosylceramide, but not in pure phosphatidylinositol bilayers)
KM: 0.058 mM for 1-phosphatidyl-1D-myo-inositol (in the presence of diacylglycerol and dimyristoyl phosphatidylcholine, at pH 7.5 and 39°C); 0.08 mM for 1-phosphatidyl-1D-myo-inositol (in the presence of diacylglycerol and sphingomyelin, at pH 7.5 and 39°C); 0.125 mM for 1-phosphatidyl-1D-myo-inositol (in the presence of diacylglycerol and distearoyl phosphatidylcholine, at pH 7.5 and 39°C); 0.44 mM for 1-phosphatidyl-1D-myo-inositol (in the presence of diacylglycerol, at pH 7.5 and 39°C); 0.93 mM for 1-phosphatidyl-1D-myo-inositol (at pH 7.5 and 39°C); 18.7 mM for 1-phosphatidyl-1D-myo-inositol (in the presence of diacylglycerol and galactosylceramide, at pH 7.5 and 39°C)
Temperature optimum: 39 °C

Kim, H.S.; Park, M.Y.; Lee, S.K.; Park, J.S.; Lee, H.Y.; Bae, Y.S. Activation of formyl peptide receptor 2 by WKYMVm enhances emergency granulopoiesis through phospholipase C activity (2018), BMB Rep., 51, 418-423 .
Organisms: Mus musculus
Natural substrates and products: 1-phosphatidyl-1D-myo-inositol 4,5-bisphosphate + H2O -> 1D-myo-inositol 1,4,5-triphosphate + diacylglycerol
Inhibitors (-): not inhibited by 1-[6-[((17beta)-3-methoxyestra-1,3,5[10]-trien-17-yl)amino]hexyl]-2,5-pyrrolidinedione (i.e. U-73343); U-73122
Function: physiological function (the enzyme plays a role in WKYMVm-stimulated emergency granulopoiesis)
Source tissue: neutrophil

van Veen, M.; Mans, L.A.; Matas-Rico, E.; van Pelt, J.; Perrakis, A.; Moolenaar, W.H.; Haramis, A.G. Glycerophosphodiesterase GDE2/GDPD5 affects pancreas differentiation in zebrafish (2018), Int. J. Biochem. Cell Biol., 94, 71-78 .
Organisms: Danio rerio, Homo sapiens
Function: physiological function (knockdown of both isoforms Gdpd5a and Gdpd5b in zebrafish embryos leads to developmental defects, particularly impaired motility and reduced pancreas differentiation. Exogenous expression of human GDE2 similarly leads to developmental defects. Expression of human GDE2 restores insulin expression in Gdpd5a-depleted zebrafish embryos) [Homo sapiens, Danio rerio]
Localisation: plasma membrane (zebrafish Gdpd5 orthologues localize to the plasma membrane where they show catalytic activity against GPI-anchored glypican-6) [Danio rerio]

Yang, B.; Pu, M.; Khan, H.; Friedman, L.; Reuter, N.; Roberts, M.; Gershenson, A. Quantifying transient interactions between Bacillus phosphatidylinositol-specific phospholipase-C and phosphatidylcholine-rich vesicles (2015), J. Am. Chem. Soc., 137, 14-17 .
Organisms: Bacillus thuringiensis
Substrates and products: 1-phosphatidyl-1D-myo-inositol + H2O -> 1D-myo-inositol 1-phosphate + diacylglycerol
Function: metabolism (the enzyme specifically binds to phosphatidylcholine and cleaves glycosylphosphatidylinositol-anchored proteins of eukaryotic plasma membranes)

Enzyme: EC 3.1.4.11: phosphoinositide phospholipase C.
Lee 2008, Names used: phosphatidylinositol specific phospholipase C [Mus musculus, Homo sapiens]; phospholipase Cgamma1 [Mus musculus, Homo sapiens]; PI-PLC [Mus musculus, Homo sapiens]
Bai 2010, Names used: phosphatidylinositol-specific phospholipase C; PLC1
Vossen 2010, Names used: phosphatidylinositol-specific phospholipase-C; PI-PLC; PLC1; PLC2; PLC3; PLC4; PLC5; PLC6
Sanchez-Cach 2008, Protein: B2LSE7 [Coffea arabica]
Sanchez-Cach 2008, Names used: phosphatidylinositol-specific phospholipase C [Catharanthus roseus, Coffea arabica, Capsicum chinense]; PI-PLC [Catharanthus roseus, Coffea arabica, Capsicum chinense]
Baumann 2011, Protein: PH-PLCdelta1 residues 11-140
Baumann 2011, Names used: PH-PLCdelta1; pleckstrin homology-phospholipase C-delta1
Raabe 2011, Names used: phosphoinositide-specific phospholipase C; PI-PLC
Leondaritis 2011, Protein: several strains, 4 genes encoding 1 bacterial type PI-PLC and 3 eukaryotic type PI-PLCs
Leondaritis 2011, Names used: phosphoinositide-specific phospholipases C; PI-PLC
Henry 2011, Protein: serotype C; var. gattii serotype B; var. grubii serotype A [Cryptococcus neoformans, Cryptococcus neoformans H99]
Henry 2011, Names used: inositol phosphosphingolipid-phospholipase C [Cryptococcus neoformans]; IPC-PLC [Cryptococcus neoformans]; Isc1 [Cryptococcus neoformans]
Lo Vasco 2010, Names used: phosphoinositide specific phospholipase C; PI-PLC; PI-PLC beta1; PI-PLC beta3; PI-PLC beta4; PI-PLC gamma1; PI-PLC gamma2
Fiume 2010, Protein: PLCB1 (Q9NQ66) (PLCbeta1a and PLCbeta1b) [Homo sapiens]; Plcb1 (Q9Z1B3) (PLCbeta1a and PLCbeta1b) [Mus musculus]; Plcb1 (P10687) (PLCbeta1a and PLCbeta1b) [Rattus norvegicus]
Fiume 2010, Names used: phosphoinositide-specific phospholipase C beta1 [Homo sapiens, Mus musculus, Rattus norvegicus]; PLCbeta1 [Homo sapiens, Mus musculus, Rattus norvegicus]
Khalil 2011, Protein: genes Pi-Plc1 and Pi-Plc2
Khalil 2011, Names used: phosphoinositide-specific phospholipase C; PI-PLC1
Fukami 2010, Names used: PLC [Mus musculus, Homo sapiens, Rattus norvegicus]
Moroz 2017, Protein: A0A1S4NYD4
Moroz 2017, Names used: phosphoinositide-specific phospholipase C; PI-PLC
Cerminati 2018, Names used: phosphatidylinositol phospholipase C; PIPLC
Staudt 2016, Names used: glycosylphosphatidylinositol phospholipase C; GPI-PLC; PLC1 (isoform); PLC2 (isoform); PLC3 (isoform); PLC6 (isoform)
Abd-El-Haliem 2016, Names used: phosphatidylinositol-specific phospholipase C; PLC1 (isoform); PLC2 (isoform); PLC3 (isoform); PLC4 (isoform); PLC5 (isoform); PLC6 (isoform)
Ahyayauch 2015, Names used: phosphatidylinositol-phospholipase C; PI-PLC
Kim 2018, Names used: PLC
van Veen 2018, Protein: E9QG52, X1WHY1 (E9QG52: isoform Gdpd5a; X1WHY1: isoform Gdpd5b) [Danio rerio]; GDPD5 (Q8WTR4) [Homo sapiens]
van Veen 2018, Names used: GDE2 [Homo sapiens, Danio rerio]; GDPD5 [Danio rerio]; glycerophosphodiester phosphodiesterase domain-containing 5a [Danio rerio]; glycerophosphodiester phosphodiesterase domain-containing 5b [Danio rerio]
Yang 2015, Names used: phosphatidylinositol-specific phospholipase-C; PI-PLC